Text mining of the figure suggests these Homo sapiens genes: DAP, HLA-DRB1, MB, AN, TAM, DES

Caption: Gray arrows indicate the enzyme is missing in both genomes; black arrows indicate enzymes only found in Comchoano-2. Otherwise, colored arrows indicate the presence of the enzyme in both genomes. Pathways for amino acids, as shown here, are very reduced, with those genes that are encoded in amino acid conversions, also part of other pathways, for example, those in peptidoglycan biosynthesis and the partial lysine pathway that converts aspartic acid into meso-diaminopimelate, an intermediate in peptidoglycan biosynthesis. With absence of biosynthesis of fatty acids, including, Comchoano may meet these requirements via fatty acid degradation and via a fused lipo-phospholipid transporter and acyltransferase (mbtM/aas), and the partial glycerophospholipid biosynthesis pathway.
Paper: The microbiome of a bacterivorous marine choanoflagellate contains a resource-demanding obligate bacterial associate. David M. Needham, et al. Nat Microbiol. 2022;7(9):1466-1479. PMC9418006, F7
Pathway figure: Metabolic pathways encoded by Comchoano-1 and Comchoano-2 consolidated from Pathway Tools
